Gene set: STRASSER_ELF3_23_UP
Species: Arabidopsis thaliana
Database: PlantGSEA
Description: Up-regulated in elf3_23 (Table S2 PubmedID:19187043)

Plants regulate their time to flowering by gathering information from the environment. Photoperiod and temperature are among the most important environmental variables. Sub-optimal, but not near-freezing, temperatures regulate flowering through the thermosensory pathway, which overlaps with the autonomous pathway. Here we show that ambient temperature regulates flowering by two genetically distinguishable pathways, one requiring TFL1 and another requiring ELF3. The delay in flowering time observed at lower temperatures was partially suppressed in single elf3 and tfl1 mutants, whereas double elf3 tfl1 mutants were insensitive to temperature. tfl1 mutations abolished the temperature response in cryptochrome mutants that are deficient in photoperiod perception, but not in phyB mutants, which have a constitutive photoperiodic response. In contrast to tfl1, elf3 mutations were able to suppress the temperature response in phyB mutants, but not in cryptochrome mutants. Gene expression profiles revealed that the tfl1 and elf3 effects are due to the activation of different sets of genes, and identified CCA1 and SOC1/AGL20 as being important cross-talk points. Finally, genome-wide gene expression analysis strongly suggests a general and complementary role for ELF3 and TFL1 in temperature signalling
Authors: Liming Lai and Xijin Ge
Collection: Literature

Genes (83):
AT5G38030, NAS2, GPT2, AT2G16890, AT3G61920, AT5G52450, RFNR1, PRE1, AT5G66985, AT1G28610, LTP4, AT3G09250, AT4G12500, AT1G18980, CWINV5, PAL1, AT5MAT, AT3G26960, LOX1, EDA21, AT3G46630, AT4G14020, ELIP1, AT1G62780, GSTU6,
AMY3, PS2, CSLG3, COPT2, AT3G25290, NRT1.7, AT4G22610, AT2G36145, IDH-VI, AT3G61930, PIL6, PYD4, AT1G80130, AT3G12900, AT1G43910, AT1G76960, AT3G05170, PP2-A8, AT4G14090, AT5G61590, AT1G47400, CYP91A2, CYP82C4, AT5G62720, ATPMEPCRB,
AT4G32340, CB5-A, AT3G06070, GI, CYP707A2, TIC21, AT3G27570, MGDC, SAG29, TT5, RD20, AT2G23910, AT2G27420, MYB10, AT5G23830, AT3G16800, AT3G58060, AT1G23140, RBOHD, CORI3, LHCB4.3, FT, SPP1, AT1G68600, bZIP,
CYP705A12, AT4G23885, AT2G21130, FRD3, AT3G15300, AT5G20180, AT4G33040, AT1G27030
